# [trehalose-6-phosphate synthase]-L-cysteine S-methyltransferase
KEGG ortholog K21426
Symbol: CMT
EC: 2.1.1.318
